Organism: Homo sapiens

Regulation collected from pathway and interaction resources:
- Binding partners, no direction known: [this gene product] [HINT, HPRD; PMID 35840580, 36741467, 37812700, 38514618, 7559593]

Intercellular roles and location: intracellular, ion channel, plasma membrane, receptor, transmembrane, transporter

Target: KCNC1
Identifier: P48547
Protein name: Voltage-gated potassium channel KCNC1